EC 5.3.4.1: protein disulfide-isomerase (BRENDA) (part 18 of 20)
Reaction: catalyses the rearrangement of -S-S- bonds in proteins

Names used (continued):
- ERp28; Homo sapiens [Gruber 2006, Okada 2010]
- ERp44; Homo sapiens [Okada 2010, Okumura 2015]
- Erp46; Homo sapiens [Gulerez 2012, Laurindo 2012, Okumura 2015]
- ERp5; Mus musculus [Lin 2015]
- ERp57; Homo sapiens, Mus musculus, Rattus norvegicus [Maattanen 2006, Ellerman 2006, Kozlov 2006, Gruber 2006, Okada 2010, Kozlov 2009, Laurindo 2012, Okumura 2015, Perri 2015, Lin 2015]
- ERp72; Homo sapiens, Rattus norvegicus, Mus musculus [Maattanen 2006, Gruber 2006, Okada 2010, Kozlov 2009, Kozlov 2010, Perri 2015, Lin 2015]
- Eug1p; Saccharomyces cerevisiae [Wilkinson 2004]
- fibronectin (extracellular matrix protein fibronectin contains an intrinsic protein-disulfide isomerase activity); Homo sapiens [Langenbach 1999]
- gPDI-1; Giardia intestinalis [Knodler 1999]
- gPDI-2; Giardia intestinalis [Knodler 1999]
- gPDI-3; Giardia intestinalis [Knodler 1999]
- HlPDI-1; Haemaphysalis longicornis [Liao 2007]
- HlPDI-2; Haemaphysalis longicornis [Liao 2007]
- HlPDI-3; Haemaphysalis longicornis [Liao 2007]
- More protein disulfide-isomerase is identical with the beta-subunit of the prolyl 4-hydroxylase tetramer; Gallus gallus [Koivu 1987]
- Mpd1p; Saccharomyces cerevisiae [Wilkinson 2004]
- Mpd2p; Saccharomyces cerevisiae [Wilkinson 2004]
- multifunctional protein disulfide isomerase; Homo sapiens [Maattanen 2006]
- P5; Homo sapiens [Okada 2010, Laurindo 2012]
- P5 (PDI homologue); Homo sapiens [Wilkinson 2004]
- pancreas-specific protein disulfide isomerase; Homo sapiens, Mus musculus [Fu 2010, Fu 2009b, Fu 2011]
- PDI; Homo sapiens, Sus scrofa, Bos taurus, Rattus norvegicus, Saccharomyces cerevisiae, Escherichia coli, Drosophila melanogaster, Mus musculus, Plasmodium falciparum, Komagataella pastoris, Streptomyces sp., Cricetulus griseus, Caenorhabditis elegans, Neospora caninum, Conus marmoreus, Glycine max, Amblyomma variegatum, Haemaphysalis longicornis, Plasmodium berghei, Plasmodium vivax, Plasmodium knowlesi, Plasmodium yoelii, Oldenlandia affinis, Humicola insolens, Schizosaccharomyces pombe, Conus amadis, Leishmania amazonensis, Chlamydomonas reinhardtii, Arabidopsis thaliana, Penaeus vannamei, Plasmodium chabaudi, Entamoeba histolytica, Oryza sativa, Oryctolagus cuniculus, Leishmania major, Angiostrongylus cantonensis, Mesocricetus auratus, Schistosoma japonicum, Triticum aestivum, Conus caracteristicus, Conus coronatus, Conus ebraeus, Conus lividus, Conus miles, Conus quercinus, Conus striatus, Conus tessulatus, Conus textile, Conus varius, Conus vexillum, Conus planorbis [Wang 1999, Milev 1999, Churchich 1999, Horibe 2001, Essex 1999, Sideraki 2000, Essex 2001, Churchich 2000, Sun 2000, Katiyar 2001, Mayumi 2000, Tsai 2001, Koivunen 1999, Lumb 2002, Darby 1999, Fujita 2001, Horibe 2002, Cheung 1999, Langenbach 1999, Nardai 2001, Winter 2002, Gallina 2002, Barbouche 2003, Schwaller 2003, Kemmink 1999]
- PDI; further papers [VanderWaal 2002, Wang 2002, Ruoppolo 2003, Kimura 2004, Bellisola 2004, Wilkinson 2004, Liu 2004, Tian 2006, Barnewitz 2004, Tian 2004, Xiao 2004, Wilkinson 2005, Zhao 2005, van Lith 2005, Li 2005, Tsai 2005, Solovyov 2004, Pandhare 2004, Bell 2007, Ado 2006, Mouray 2007, Conant 2007, Winter 2007, Ellerman 2006, Hiroi 2006]
- PDI; further papers [Zhang 2006, Mueller 2008, Wang 2007, Wadahama 2007, Knizetova 2006, Liao 2007, Mahajan 2006, Gruber 2007, Versteeg 2007, Nohara 2007, Kim 2006, Gowd 2007, Schultz-Norton 2006, Hong 2007, Alergand 2006, Kozlov 2006, Gruber 2006, Tian 2009, Fernandes 2009, Hayes 2010, van Nispen Tot Pannerden 2009, Pal 2010, Okada 2009, Vargas-Albores 2009, Lee 2010a]
- PDI; further papers [Denisov 2009, Iwasaki 2009, Novo 2009, Sakoh-Nakatogawa 2009, Okada 2010, Serve 2010, Walker 2010b, Mares 2009, Abromaitis 2009, Park 2009, Lahav 2009, Fernandes 2011, Nakasako 2010, Popescu 2010, Haefliger 2011, Ramos 2011, Dickerhof 2011, Wang 2010, Taylor 2011, Kozlov 2010, Lappi 2011, Onda 2011, Hahm 2013, Laurindo 2012, Pescatore 2012]
- PDI; further papers [Sobierajska 2014, Jurk 2011, Ben Khalaf 2012, Liu 2012, Wang 2012, Xu 2013, Winter 2011, Bastos-Aristizabal 2014, Okada 2016, Popielarski 2018, Freedman 2017, Tominaga 2018, Cao 2014, Inagaki 2015, Okumura 2015, Perri 2015, Ali Khan 2014, Watanabe 2014, Caba 2018, Lin 2015, Cao 2017, Yang 2014, Kaplan 2015, Neves 2017, Wang 2017]
- PDI; further papers [Roemer 2016, Yagi-Utsumi 2015, Leader 2015]
- PDI A4; Homo sapiens [Kozlov 2010]
- PDI I; Homo sapiens [Markus 1999]
- PDI II; Homo sapiens [Markus 1999]
- pdi-15; Leishmania amazonensis [Hong 2007]
- PDI-1a (isoform); Populus trichocarpa x Populus deltoides [Selles 2017]
- pdi-40; Leishmania amazonensis [Hong 2007]
- pdi-47; Leishmania amazonensis [Hong 2007]
- pdi-52; Leishmania amazonensis [Hong 2007]
- PDI-A; Arabidopsis thaliana [Remelli 2017]
- PDI-A (isoform); Populus trichocarpa x Populus deltoides [Selles 2017]
- PDI-M (isoform); Populus trichocarpa x Populus deltoides [Selles 2017]

References:
[Koivu 1987] Koivu, J.; Myllylä, R.; Kivirikko, K.I. A simple procedure for the isolation of protein disulphide-isomerase (1987), Biochem. J., 237, 237-239.
[Wang 1999] Wang, X.Q.; Gui, L.L.; Dai, Y.; Wang, C.C.; Chang, W.R.; Liang, D.C. Purification, crystallization and preliminary crystallographic studies on the N-terminal fragment of human protein disulfide isomerase (1999), Acta Crystallogr. Sect. D, 55, 1958-1960.
[Milev 1999] Milev, Y.; Essex, D.W. Protein disulfide isomerase catalyzes the formation of disulfide-linked complexes of thrombospondin-1 with thrombin-antithrombin III (1999), Arch. Biochem. Biophys., 361, 120-126.
[Churchich 1999] Churchich, J.E. Retinol, a probe of conformational changes in protein disulfide isomerase (1999), Biochem. Biophys. Res. Commun., 261, 41-45.
[Horibe 2001] Horibe, T.; Nagai, H.; Sakakibara, K.; Hagiwara, Y.; Kikuchi, M. Ribostamycin inhibits the chaperone activity of protein disulfide isomerase (2001), Biochem. Biophys. Res. Commun., 289, 967-972.
[Essex 1999] Essex, D.W.; Miller, A.; Swiatkowska, M.; Feinman, R.D. Protein disulfide isomerase catalyzes the formation of disulfide-linked complexes of vitronectin with thrombin-antithrombin (1999), Biochemistry, 38, 10398-10405.
[Sideraki 2000] Sideraki, V.; Gilbert, H.F. Mechanism of the antichaperone activity of protein disulfide isomerase: facilitated assembly of large, insoluble aggregates of denatured lysozyme and PDI (2000), Biochemistry, 39, 1180-1188.
[Essex 2001] Essex, D.W.; Li, M.; Miller, A.; Feinman, R.D. Protein disulfide isomerase and sulfhydryl-dependent pathways in platelet activation (2001), Biochemistry, 40, 6070-6075.
[Churchich 2000] Churchich, J.E.; Lee, K.S. A catalytic site of protein disulfide isomerase probed with adenosine-5'-triphosphate analogs (2000), Biochim. Biophys. Acta, 1479, 293-302.
[Sun 2000] Sun, X.X.; Dai, Y.; Liu, H.P.; Chen, S.M.; Wang, C.C. Contributions of protein disulfide isomerase domains to its chaperone activity (2000), Biochim. Biophys. Acta, 1481, 45-54.
[Katiyar 2001] Katiyar, S.; Till, E.A.; Lennarz, W.J. Studies on the function of yeast protein disulfide isomerase in renaturation of proteins (2001), Biochim. Biophys. Acta, 1548, 47-56.
[Mayumi 2000] Mayumi, S.; Azuma, A.; Kobayashi, H.; Sodeoka, M.; Yano, K.; Sugimoto, S.; Endo, Y.; Hashimoto, Y. Identification of protein disulfide isomerase as a phorbol ester-binding protein (2000), Biol. Pharm. Bull., 23, 1111-1113.
[Tsai 2001] Tsai, B.; Rodighiero, C.; Lencer, W.I.; Rapoport, T.A. Protein disulfide isomerase acts as a redox-dependent chaperone to unfold cholera toxin (2001), Cell, 104, 937-948.
[Koivunen 1999] Koivunen, P.; Pirneskoski, A.; Karvonen, P.; Ljung, J.; Helaakoski, T.; Notbohm, H.; Kivirikko, K.I. The acidic C-terminal domain of protein disulfide isomerase is not critical for the enzyme subunit function or for the chaperone or disulfide isomerase activities of the polypeptide (1999), EMBO J., 18, 65-74.
[Lumb 2002] Lumb, R.A.; Bulleid, N.J. Is protein disulfide isomerase a redox-dependent molecular chaperone? (2002), EMBO J., 21, 6763-6770.
[Darby 1999] Darby, N.J.; van Straaten, M.; Penka, E.; Vincentelli, R.; Kemmink, J. Identifying and characterizing a second structural domain of protein disulfide isomerase (1999), FEBS Lett., 448, 167-172.
[Fujita 2001] Fujita, N.; Yoshida, M. Efficient folding of the insect neuropeptide eclosion hormone by protein disulfide isomerase (2001), J. Biochem., 130, 575-580.
[Horibe 2002] Horibe, T.; Yosho, C.; Okada, S.; Tsukamoto, M.; Nagai, H.; Hagiwara, Y.; Tujimoto, Y.; Kikuchi, M. The chaperone activity of protein disulfide isomerase is affected by cyclophilin B and cyclosporin A in vitro (2002), J. Biochem., 132, 401-407.
[Markus 1999] Markus, M.; Benezra, R. Two isoforms of protein disulfide isomerase alter the dimerization status of E2A proteins by a redox mechanism (1999), J. Biol. Chem., 274, 1040-1049.
[Knodler 1999] Knodler, L.A.; Noiva, R.; Mehta, K.; McCaffery, J.M.; Aley, S.B.; Svard, S.G.; Nystul, T.G.; Reiner, D.S.; Silberman, J.D.; Gillin, F.D. Novel protein-disulfide isomerases from the early-diverging protist Giardia lamblia (1999), J. Biol. Chem., 274, 29805-29811.
[Cheung 1999] Cheung, P.Y.; Churchich, J.E. Recognition of protein substrates by protein-disulfide isomerase. A sequence of the b' domain responds to substrate binding (1999), J. Biol. Chem., 274, 32757-32761.
[Langenbach 1999] Langenbach, K.J.; Sottile, J. Identification of protein-disulfide isomerase activity in fibronectin (1999), J. Biol. Chem., 274, 7032-7038.
[Nardai 2001] Nardai, G.; Braun, L.; Csala, M.; Mile, V.; Csermely, P.; Benedetti, A.; Mandl, J.; Banhegyi, G. Protein-disulfide isomerase- and protein thiol-dependent dehydroascorbate reduction and ascorbate accumulation in the lumen of the endoplasmic reticulum (2001), J. Biol. Chem., 276, 8825-8828.
[Winter 2002] Winter, J.; Klappa, P.; Freedman, R.B.; Lilie, H.; Rudolph, R. Catalytic activity and chaperone function of human protein-disulfide isomerase are required for the efficient refolding of proinsulin (2002), J. Biol. Chem., 277, 310-317.
[Gallina 2002] Gallina, A.; Hanley, T.M.; Mandel, R.; Trahey, M.; Broder, C.C.; Viglianti, G.A.; Ryser, H.J. Inhibitors of protein-disulfide isomerase prevent cleavage of disulfide bonds in receptor-bound glycoprotein 120 and prevent HIV-1 entry (2002), J. Biol. Chem., 277, 50579-50588.
[Barbouche 2003] Barbouche, R.; Miquelis, R.; Jones, I.M.; Fenouillet, E. Protein-disulfide isomerase-mediated reduction of two disulfide bonds of HIV envelope glycoprotein 120 occurs post-CXCR4 binding and is required for fusion (2003), J. Biol. Chem., 278, 3131-3136.
[Schwaller 2003] Schwaller, M.; Wilkinson, B.; Gilbert, H.F. Reduction-reoxidation cycles contribute to catalysis of disulfide isomerization by protein-disulfide isomerase (2003), J. Biol. Chem., 278, 7154-7159.
[Kemmink 1999] Kemmink, J.; Dijkstra, K.; Mariani, M.; Scheek, R.M.; Penka, E.; Nilges, M.; Darby, N.J. The structure in solution of the b domain of protein disulfide isomerase (1999), J. Biomol. NMR, 13, 357-368.
[VanderWaal 2002] VanderWaal, R.P.; Spitz, D.R.; Griffith, C.L.; Higashikubo, R.; Roti Roti, J.L. Evidence that protein disulfide isomerase (PDI) is involved in DNA-nuclear matrix anchoring (2002), J. Cell. Biochem., 85, 689-702.
[Wang 2002] Wang, C.C. Protein disulfide isomerase as an enzyme and a chaperone in protein folding (2002), Methods Enzymol., 348, 66-75.
[Ruoppolo 2003] Ruoppolo, M.; Orru, S.; Talamo, F.; Ljung, J.; Pirneskoski, A.; Kivirikko, K.I.; Marino, G.; Koivunen, P. Mutations in domain a' of protein disulfide isomerase affect the folding pathway of bovine pancreatic ribonuclease A (2003), Protein Sci., 12, 939-952.
[Kimura 2004] Kimura, T.; Hosoda, Y.; Kitamura, Y.; Nakamura, H.; Horibe, T.; Kikuchi, M. Functional differences between human and yeast protein disulfide isomerase family proteins (2004), Biochem. Biophys. Res. Commun., 320, 359-365.
[Bellisola 2004] Bellisola, G.; Fracasso, G.; Ippoliti, R.; Menestrina, G.; Rosen, A.; Solda, S.; Udali, S.; Tomazzolli, R.; Tridente, G.; Colombatti, M. Reductive activation of ricin and ricin A-chain immunotoxins by protein disulfide isomerase and thioredoxin reductase (2004), Biochem. Pharmacol., 67, 1721-1731.
[Wilkinson 2004] Wilkinson, B.; Gilbert, H.F. Protein disulfide isomerase (2004), Biochim. Biophys. Acta, 1699, 35-44.
[Liu 2004] Liu, X.W.; Sok, D.E. Inactivation of protein disulfide isomerase by alkylators including alpha,beta-unsaturated aldehydes at low physiological pHs (2004), Biol. Chem., 385, 633-637.
[Tian 2006] Tian, G.; Xiang, S.; Noiva, R.; Lennarz, W.J.; Schindelin, H. The crystal structure of yeast protein disulfide isomerase suggests cooperativity between its active sites (2006), Cell, 124, 61-73.
[Barnewitz 2004] Barnewitz, K.; Guo, C.; Sevvana, M.; Ma, Q.; Sheldrick, G.M.; S๖ling, H.D.; Ferrari, D.M. Mapping of a substrate binding site in the protein disulfide isomerase-related chaperone Wind based on protein function and crystal structure (2004), J. Biol. Chem., 279, 39829-39837.
[Tian 2004] Tian, R.; Li, S.J.; Wang, D.L.; Zhao, Z.; Liu, Y.; He, R.Q. The acidic C-terminal domain stabilizes the chaperone function of protein disulfide isomerase (2004), J. Biol. Chem., 279, 48830-48835.
[Xiao 2004] Xiao, R.; Wilkinson, B.; Solovyov, A.; Winther, J.R.; Holmgren, A.; Lundstrom-Ljung, J.; Gilbert, H.F. The contributions of protein disulfide isomerase and its homologues to oxidative protein folding in the yeast endoplasmic reticulum (2004), J. Biol. Chem., 279, 49780-49786.
[Wilkinson 2005] Wilkinson, B.; Xiao, R.; Gilbert, H.F. A structural disulfide of yeast protein-disulfide isomerase destabilizes the active site disulfide of the N-terminal thioredoxin domain (2005), J. Biol. Chem., 280, 11483-11487.
[Zhao 2005] Zhao, T.J.; Ou, W.B.; Xie, Q.; Liu, Y.; Yan, Y.B.; Zhou, H.M. Catalysis of creatine kinase refolding by protein disulfide isomerase involves disulfide cross-link and dimer to tetramer switch (2005), J. Biol. Chem., 280, 13470-13476.
[van Lith 2005] van Lith, M.; Hartigan, N.; Hatch, J.; Benham, A.M. PDILT, a divergent testis-specific protein disulfide isomerase with a non-classical SXXC motif that engages in disulfide-dependent interactions in the endoplasmic reticulum (2005), J. Biol. Chem., 280, 1376-1383.
[Li 2005] Li, S.J.; Hong, X.G.; Shi, Y.Y.; Li, H.; Wang, C.C. Annular arrangement and collaborative actions of four domains of protein disulfide isomerase - A small angle X-ray scattering study in solution (2005), J. Biol. Chem., 281, 6581-6588.
[Tsai 2005] Tsai, C.W.; Duggan, P.F.; Shimp, R.L., Jr.; Miller, L.H.; Narum, D.L. Overproduction of Pichia pastoris or Plasmodium falciparum protein disulfide isomerase affects expression, folding and O-linked glycosylation of a malaria vaccine candidate expressed in P. pastoris (2005), J. Biotechnol., 121, 458-470.
[Solovyov 2004] Solovyov, A.; Gilbert, H.F. Zinc-dependent dimerization of the folding catalyst, protein disulfide isomerase (2004), Protein Sci., 13, 1902-1907.
[Pandhare 2004] Pandhare, J.; Deshpande, V. Both chaperone and isomerase functions of protein disulfide isomerase are essential for acceleration of the oxidative refolding and reactivation of dimeric alkaline protease inhibitor (2004), Protein Sci., 13, 2493-2501.
[Maattanen 2006] Maattanen, P.; Kozlov, G.; Gehring, K.; Thomas, D.Y. ERp57 and PDI: multifunctional protein disulfide isomerases with similar domain architectures but differing substrate-partner associations (2006), Biochem. Cell Biol., 84, 881-889.
[Bell 2007] Bell, S.E.; Shah, C.M.; Gordge, M.P. Protein disulfide-isomerase mediates delivery of nitric oxide redox derivatives into platelets (2007), Biochem. J., 403, 283-288.
[Ado 2006] Ado, K.; Takeda, N.; Kikuchi, M.; Taniguchi, Y. The pressure effect on the structure and functions of protein disulfide isomerase (2006), Biochim. Biophys. Acta, 1764, 586-592.
[Mouray 2007] Mouray, E.; Moutiez, M.; Girault, S.; Sergheraert, C.; Florent, I.; Grellier, P. Biochemical properties and cellular localization of Plasmodium falciparum protein disulfide isomerase (2007), Biochimie, 89, 337-346.
[Conant 2007] Conant, C.G.; Stephens, R.S. Chlamydia attachment to mammalian cells requires protein disulfide isomerase (2007), Cell. Microbiol., 9, 222-232.
[Winter 2007] Winter, A.D.; McCormack, G.; Page, A.P. Protein disulfide isomerase activity is essential for viability and extracellular matrix formation in the nematode Caenorhabditis elegans (2007), Dev. Biol., 308, 449-461.
[Ellerman 2006] Ellerman, D.A.; Myles, D.G.; Primakoff, P. A role for sperm surface protein disulfide isomerase activity in gamete fusion: evidence for the participation of ERp57 (2006), Dev. Cell, 10, 831-837.
[Hiroi 2006] Hiroi, T.; Okada, K.; Imaoka, S.; Osada, M.; Funae, Y. Bisphenol A binds to protein disulfide isomerase and inhibits its enzymatic and hormone-binding activities (2006), Endocrinology, 147, 2773-2780.
[Zhang 2006] Zhang, L.M.; St Croix, C.; Cao, R.; Wasserloos, K.; Watkins, S.C.; Stevens, T.; Li, S.; Tyurin, V.; Kagan, V.E.; Pitt, B.R. Cell-surface protein disulfide isomerase is required for transnitrosation of metallothionein by S-nitroso-albumin in intact rat pulmonary vascular endothelial cells (2006), Exp. Biol. Med., 231, 1507-1515.
[Mueller 2008] Mueller, J.; Naguleswaran, A.; Mueller, N.; Hemphill, A. Neospora caninum: Functional inhibition of protein disulfide isomerase by the broad-spectrum anti-parasitic drug nitazoxanide and other thiazolides (2008), Exp. Parasitol., 118, 80-88.
[Wang 2007] Wang, Z.Q.; Han, Y.H.; Shao, X.X.; Chi, C.W.; Guo, Z.Y. Molecular cloning, expression and characterization of protein disulfide isomerase from Conus marmoreus (2007), FEBS J., 274, 4778-4787.
[Wadahama 2007] Wadahama, H.; Kamauchi, S.; Ishimoto, M.; Kawada, T.; Urade, R. Protein disulfide isomerase family proteins involved in soybean protein biogenesis (2007), FEBS J., 274, 687-703.
[Knizetova 2006] Knizetova, P.; Vancova, I.; Kocakova, P.; Slovak, M.; Proost, P.; Kopacek, J. New member of the protein disulfide isomerase (PDI) family identified in Amblyomma variegatum tick (2006), Insect Biochem. Mol. Biol., 36, 943-953.
[Liao 2007] Liao, M.; Hatta, T.; Umemiya, R.; Huang, P.; Jia, H.; Gong, H.; Zhou, J.; Nishikawa, Y.; Xuan, X.; Fujisaki, K. Identification of three protein disulfide isomerase members from Haemaphysalis longicornis tick (2007), Insect Biochem. Mol. Biol., 37, 641-654.
[Mahajan 2006] Mahajan, B.; Noiva, R.; Yadava, A.; Zheng, H.; Majam, V.; Mohan, K.V.; Moch, J.K.; Haynes, J.D.; Nakhasi, H.; Kumar, S. Protein disulfide isomerase assisted protein folding in malaria parasites (2006), Int. J. Parasitol., 36, 1037-1048.
[Gruber 2007] Gruber, C.W.; Cemazar, M.; Clark, R.J.; Horibe, T.; Renda, R.F.; Anderson, M.A.; Craik, D.J. A novel plant protein-disulfide isomerase involved in the oxidative folding of cystine knot defense proteins (2007), J. Biol. Chem., 282, 20435-20446.
[Versteeg 2007] Versteeg, H.H.; Ruf, W. Tissue factor coagulant function is enhanced by protein-disulfide isomerase independent of oxidoreductase activity (2007), J. Biol. Chem., 282, 25416-25424.
[Nohara 2007] Nohara, D.; Hizikata, H.; Asami, O. Enhancement of the activity of renatured lysozyme by protein disulfide isomerase (2007), J. Biosci. Bioeng., 104, 235-237.
[Kim 2006] Kim, S.J.; Choi, Y.S.; Kim, H.G.; Park, E.H.; Lim, C.J. Cloning, characterization and regulation of a protein disulfide isomerase from the fission yeast Schizosaccharomyces pombe (2006), Mol. Biol. Rep., 33, 187-196.
[Gowd 2007] Gowd, K.H.; Krishnan, K.S.; Balaram, P. Identification of Conus amadis disulfide isomerase: minimum sequence length of peptide fragments necessary for protein annotation (2007), Mol. Biosyst., 3, 554-566.
[Schultz-Norton 2006] Schultz-Norton, J.R.; McDonald, W.H.; Yates, J.R.; Nardulli, A.M. Protein disulfide isomerase serves as a molecular chaperone to maintain estrogen receptor alpha structure and function (2006), Mol. Endocrinol., 20, 1982-1995.
[Hong 2007] Hong, B.X.; Soong, L. Identification and enzymatic activities of four protein disulfide isomerase (PDI) isoforms of Leishmania amazonensis (2007), Parasitol. Res., 102, 437-446.
[Alergand 2006] Alergand, T.; Peled-Zehavi, H.; Katz, Y.; Danon, A. The chloroplast protein disulfide isomerase RB60 reacts with a regulatory disulfide of the RNA-binding protein RB47 (2006), Plant Cell Physiol., 47, 540-548.
[Kozlov 2006] Kozlov, G.; Maattanen, P.; Schrag, J.D.; Pollock, S.; Cygler, M.; Nagar, B.; Thomas, D.Y.; Gehring, K. Crystal structure of the bb domains of the protein disulfide isomerase ERp57 (2006), Structure, 14, 1331-1339.
[Gruber 2006] Gruber, C.W.; Cemazar, M.; Heras, B.; Martin, J.L.; Craik, D.J. Protein disulfide isomerase: the structure of oxidative folding (2006), Trends Biochem. Sci., 31, 455-464.
[Tian 2009] Tian, F.; Zhou, X.; Wikstroem, J.; Karlsson, H.; Sjoeland, H.; Gan, L.M.; Boren, J.; Akyuerek, L.M. Protein disulfide isomerase increases in myocardial endothelial cells in mice exposed to chronic hypoxia: a stimulatory role in angiogenesis (2009), Am. J. Physiol. Heart Circ. Physiol., 297, H1078-H1086.
[Fernandes 2009] Fernandes, D.C.; Manoel, A.H.; Wosniak, J.; Laurindo, F.R. Protein disulfide isomerase overexpression in vascular smooth muscle cells induces spontaneous preemptive NADPH oxidase activation and Nox1 mRNA expression: effects of nitrosothiol exposure (2009), Arch. Biochem. Biophys., 484, 197-204.
[Fu 2010] Fu, X.M.; Zhu, B.T. Human pancreas-specific protein disulfide isomerase (PDIp) can function as a chaperone independently of its enzymatic activity by forming stable complexes with denatured substrate proteins (2010), Biochem. J., 429, 157-169.
[Hayes 2010] Hayes, N.V.; Smales, C.M.; Klappa, P. Protein disulfide isomerase does not control recombinant IgG4 productivity in mammalian cell lines (2010), Biotechnol. Bioeng., 105, 770-779.
[van Nispen Tot Pannerden 2009] van Nispen Tot Pannerden, H.E.; van Dijk, S.M.; Du, V.; Heijnen, H.F. Platelet protein disulfide isomerase is localized in the dense tubular system and does not become surface expressed after activation (2009), Blood, 114, 4738-4740.
[Pal 2010] Pal, R.; Gonzalez, V.; Narayan, M. Reshuffling activity of protein disulfide isomerase reduces refolding yield in the structure-forming step of the oxidative protein folding reaction (2010), Chem. Lett., 39, 263-265.
[Okada 2009] Okada, K.; Hashimoto, S.; Funae, Y.; Imaoka, S. Hydroxylated polychlorinated biphenyls (PCBs) interact with protein disulfide isomerase and inhibit its activity (2009), Chem. Res. Toxicol., 22, 899-904.
[Vargas-Albores 2009] Vargas-Albores, F.; Martinez-Martinez, A.; Aguilar-Campos, J.; Jimenez-Vega, F. The expression of protein disulfide isomerase from Litopenaeus vannamei hemocytes is regulated by bacterial inoculation (2009), Comp. Biochem. Physiol. D, 4, 141-146.
[Lee 2010a] Lee, S.O.; Cho, K.; Cho, S.; Kim, I.; Oh, C.; Ahn, K. Protein disulphide isomerase is required for signal peptide peptidase-mediated protein degradation (2010), EMBO J., 29, 363-375.
[Denisov 2009] Denisov, A.Y.; Maeaettaenen, P.; Dabrowski, C.; Kozlov, G.; Thomas, D.Y.; Gehring, K. Solution structure of the bb domains of human protein disulfide isomerase (2009), FEBS J., 276, 1440-1449.
[Iwasaki 2009] Iwasaki, K.; Kamauchi, S.; Wadahama, H.; Ishimoto, M.; Kawada, T.; Urade, R. Molecular cloning and characterization of soybean protein disulfide isomerase family proteins with nonclassic active center motifs (2009), FEBS J., 276, 4130-4141.
[Novo 2009] Novo, C.; Martins, T.M.; Prata, S.; Lopes, A.; Armada, A. Gene sequencing, modelling and immunolocalization of the protein disulfide isomerase from Plasmodium chabaudi (2009), Int. J. Biol. Macromol., 45, 399-406.
[Sakoh-Nakatogawa 2009] Sakoh-Nakatogawa, M.; Nishikawa, S.; Endo, T. Roles of protein-disulfide isomerase-mediated disulfide bond formation of yeast Mnl1p in endoplasmic reticulum-associated degradation (2009), J. Biol. Chem., 284, 11815-11825.
[Okada 2010] Okada, K.; Hashimoto, S.; Imaoka, S. Biological functions of protein disulfide isomerase as a target of phenolic endocrine-disrupting chemicals (2010), J. Health Sci., 56, 1-13.
[Serve 2010] Serve, O.; Kamiya, Y.; Maeno, A.; Nakano, M.; Murakami, C.; Sasakawa, H.; Yamaguchi, Y.; Harada, T.; Kurimoto, E.; Yagi-Utsumi, M.; Iguchi, T.; Inaba, K.; Kikuchi, J.; Asami, O.; Kajino, T.; Oka, T.; Nakasako, M.; Kato, K. Redox-dependent domain rearrangement of protein disulfide isomerase coupled with exposure of its substrate-binding hydrophobic surface (2010), J. Mol. Biol., 396, 361-374.
[Fu 2009b] Fu, X.M.; Dai, X.; Ding, J.; Zhu, B.T. Pancreas-specific protein disulfide isomerase has a cell type-specific expression in various mouse tissues and is absent in human pancreatic adenocarcinoma cells: implications for its functions (2009), J. Mol. Histol., 40, 189-199.
[Walker 2010b] Walker, A. Protein disulfide isomerase and the endoplasmic reticulum in amyotrophic lateral sclerosis (2010), J. Neurosci., 30, 3865-3867.
[Mares 2009] Mares, R.E.; Magana, P.D.; Melendez-Lopez, S.G.; Licea, A.F.; Cornejo-Bravo, J.M.; Ramos, M.A. Oxidative folding and reductive activities of EhPDI, a protein disulfide isomerase from Entamoeba histolytica (2009), Parasitol. Int., 58, 311-313.
[Abromaitis 2009] Abromaitis, S.; Stephens, R.S. Attachment and entry of Chlamydia have distinct requirements for host protein disulfide isomerase (2009), PLoS Pathog., 5, e1000357.
[Park 2009] Park, S.W.; Zhen, G.; Verhaeghe, C.; Nakagami, Y.; Nguyenvu, L.T.; Barczak, A.J.; Killeen, N.; Erle, D.J. The protein disulfide isomerase AGR2 is essential for production of intestinal mucus (2009), Proc. Natl. Acad. Sci. USA, 106, 6950-6955.
[Kozlov 2009] Kozlov, G.; Maeaettaenen, P.; Schrag, J.D.; Hura, G.L.; Gabrielli, L.; Cygler, M.; Thomas, D.Y.; Gehring, K. Structure of the noncatalytic domains and global fold of the protein disulfide isomerase ERp72 (2009), Structure, 17, 651-659.
[Lahav 2009] Lahav, J.; Karniel, E.; Bagoly, Z.; Sheptovitsky, V.; Dardik, R.; Inbal, A. Coagulation factor XIII serves as protein disulfide isomerase (2009), Thromb. Haemost., 101, 840-844.
[Fernandes 2011] Fernandes, M.M.; Gomes, A.C.; Vasconcelos, A.; Munteanu, F.D.; Tzanov, T.; Goncalves, M.S.; End, N.; Schoening, K.U.; Guebitz, G.M.; Cavaco-Paulo, A. Protein disulphide isomerase-assisted functionalization of keratin-based matrices (2011), Appl. Microbiol. Biotechnol., 90, 1311-1321.
[Nakasako 2010] Nakasako, M.; Maeno, A.; Kurimoto, E.; Harada, T.; Yamaguchi, Y.; Oka, T.; Takayama, Y.; Iwata, A.; Kato, K. Redox-dependent domain rearrangement of protein disulfide isomerase from a thermophilic fungus (2010), Biochemistry, 49, 6953-6962.
[Popescu 2010] Popescu, N.I.; Lupu, C.; Lupu, F. Extracellular protein disulfide isomerase regulates coagulation on endothelial cells through modulation of phosphatidylserine exposure (2010), Blood, 116, 993-1001.
[Haefliger 2011] Haefliger, S.; Klebig, C.; Schaubitzer, K.; Schardt, J.; Timchenko, N.; Mueller, B.U.; Pabst, T. Protein disulfide isomerase blocks CEBPA translation and is up-regulated during the unfolded protein response in AML (2011), Blood, 117, 5931-5940.
[Ramos 2011] Ramos, M.A.; Mares, R.E.; Magana, P.D.; Rivas, I.D.; Melendez-Lopez, S.G. Entamoeba histolytica: biochemical characterization of a protein disulfide isomerase (2011), Exp. Parasitol., 128, 76-81.
[Dickerhof 2011] Dickerhof, N.; Kleffmann, T.; Jack, R.; McCormick, S. Bacitracin inhibits the reductive activity of protein disulfide isomerase by disulfide bond formation with free cysteines in the substrate-binding domain (2011), FEBS J., 278, 2034-2043.
[Wang 2010] Wang, C.; Chen, S.; Wang, X.; Wang, L.; Wallis, A.K.; Freedman, R.B.; Wang, C.C. Plasticity of human protein disulfide isomerase: evidence for mobility around the X-linker region and its functional significance (2010), J. Biol. Chem., 285, 26788-26797.
[Taylor 2011] Taylor, M.; Banerjee, T.; Ray, S.; Tatulian, S.A.; Teter, K. Protein-disulfide isomerase displaces the cholera toxin A1 subunit from the holotoxin without unfolding the A1 subunit (2011), J. Biol. Chem., 286, 22090-22100.
[Kozlov 2010] Kozlov, G.; Azeroual, S.; Rosenauer, A.; Maeaettaenen, P.; Denisov, A.Y.; Thomas, D.Y.; Gehring, K. Structure of the catalytic a0a fragment of the protein disulfide isomerase ERp72 (2010), J. Mol. Biol., 401, 618-625.
[Lappi 2011] Lappi, A.K.; Ruddock, L.W. Reexamination of the role of interplay between glutathione and protein disulfide isomerase (2011), J. Mol. Biol., 409, 238-249.
[Onda 2011] Onda, Y.; Nagamine, A.; Sakurai, M.; Kumamaru, T.; Ogawa, M.; Kawagoe, Y. Distinct roles of protein disulfide isomerase and P5 sulfhydryl oxidoreductases in multiple pathways for oxidation of structurally diverse storage proteins in rice (2011), Plant Cell, 23, 210-223.
[Gulerez 2012] Gulerez, I.E.; Kozlov, G.; Rosenauer, A.; Gehring, K. Structure of the third catalytic domain of the protein disulfide isomerase ERp46 (2012), Acta Crystallogr. Sect. F, 68, 378-381.
[Fu 2011] Fu, X.; Wang, P.; Zhu, B. Characterization of the estradiol-binding site structure of human pancreas-specific protein disulfide isomerase: Indispensable role of the hydrogen bond between His278 and the estradiol 3-hydroxyl group (2011), Biochemistry, 50, 106-115.
[Hahm 2013] Hahm, E.; Li, J.; Kim, K.; Huh, S.; Rogelj, S.; Cho, J. Extracellular protein disulfide isomerase regulates ligand-binding activity of alphaMbeta2 integrin and neutrophil recruitment during vascular inflammation (2013), Blood, 121; 3789-800, S1-15.
[Laurindo 2012] Laurindo, F.R.; Pescatore, L.A.; Fernandes, D.d.e..C. Protein disulfide isomerase in redox cell signaling and homeostasis (2012), Free Radic. Biol. Med., 52, 1954-1969.
[Pescatore 2012] Pescatore, L.A.; Bonatto, D.; Forti, F.L.; Sadok, A.; Kovacic, H.; Laurindo, F.R. Protein disulfide isomerase is required for platelet-derived growth factor-induced vascular smooth muscle cell migration, Nox1 NADPH oxidase expression, and RhoGTPase activation (2012), J. Biol. Chem., 287, 29290-29300.
[Sobierajska 2014] Sobierajska, K.; Skurzynski, S.; Stasiak, M.; Kryczka, J.; Cierniewski, C.S.; Swiatkowska, M. Protein disulfide isomerase directly interacts with beta-actin Cys374 and regulates cytoskeleton reorganization (2014), J. Biol. Chem., 289, 5758-5773.
[Jurk 2011] Jurk, K.; Lahav, J.; VAN Aken, H.; Brodde, M.F.; Nofer, J.R.; Kehrel, B.E. Extracellular protein disulfide isomerase regulates feedback activation of platelet thrombin generation via modulation of coagulation factor binding (2011), J. Thromb. Haemost., 9, 2278-2290.
[Ben Khalaf 2012] Ben Khalaf, N.; De Muylder, G.; Louzir, H.; McKerrow, J.; Chenik, M. Leishmania major protein disulfide isomerase as a drug target: enzymatic and functional characterization (2012), Parasitol. Res., 110, 1911-1917.
[Liu 2012] Liu, Q.; Yang, X.; Zhang, M.; Wang, L.; Liu, J.; Chen, J.; He, A.; Li, Z.; Wu, Z.; Zhan, X. Molecular characterization and immunolocalization of a protein disulfide isomerase from Angiostrongylus cantonensis (2012), Parasitol. Res., 110, 2501-2507.
[Wang 2012] Wang, S.B.; Shi, Q.; Xu, Y.; Xie, W.L.; Zhang, J.; Tian, C.; Guo, Y.; Wang, K.; Zhang, B.Y.; Chen, C.; Gao, C.; Dong, X.P. Protein disulfide isomerase regulates endoplasmic reticulum stress and the apoptotic process during prion infection and PrP mutant-induced cytotoxicity (2012), PLoS ONE, 7, e38221.
[Xu 2013] Xu, L.R.; Liu, X.L.; Chen, J.; Liang, Y. Protein disulfide isomerase interacts with tau protein and inhibits its fibrillization (2013), PLoS ONE, 8, e76657.
[Winter 2011] Winter, J.; Gleiter, S.; Klappa, P.; Lilie, H. Protein disulfide isomerase isomerizes non-native disulfide bonds in human proinsulin independent of its peptide-binding activity (2011), Protein Sci., 20, 588-596.
[Bastos-Aristizabal 2014] Bastos-Aristizabal, S.; Kozlov, G.; Gehring, K. Structural insight into the dimerization of human protein disulfide isomerase (2014), Protein Sci., 23, 618-626.
[Okada 2016] Okada, K.; Fukui, M.; Zhu, B.T. Protein disulfide isomerase mediates glutathione depletion-induced cytotoxicity (2016), Biochem. Biophys. Res. Commun., 477, 495-502 .
[Popielarski 2018] Popielarski, M.; Ponamarczuk, H.; Stasiak, M.; Michalec, L.; Bednarek, R.; Studzian, M.; Pulaski, L.; Swiatkowska, M. The role of protein disulfide isomerase and thiol bonds modifications in activation of integrin subunit alpha11 (2018), Biochem. Biophys. Res. Commun., 495, 1635-1641 .
[Remelli 2017] Remelli, W.; Santabarbara, S.; Carbonera, D.; Bonomi, F.; Ceriotti, A.; Casazza, A.P. Iron binding properties of recombinant class a protein disulfide isomerase from Arabidopsis thaliana (2017), Biochemistry, 56, 2116-2125 .
[Freedman 2017] Freedman, R.B.; Desmond, J.L.; Byrne, L.J.; Heal, J.W.; Howard, M.J.; Sanghera, N.; Walker, K.L.; Wallis, A.K.; Wells, S.A.; Williamson, R.A.; Roemer, R.A. Something in the way she moves The functional significance of flexibility in the multiple roles of protein disulfide isomerase (PDI) (2017), Biochim. Biophys. Acta, 1865, 1383-1394 .
[Tominaga 2018] Tominaga, J.; Nakahara, Y.; Horikawa, D.; Tanaka, A.; Kondo, M.; Kamei, Y.; Takami, T.; Sakamoto, W.; Unno, K.; Sakamoto, A.; Shimada, H. Overexpression of the protein disulfide isomerase AtCYO1 in chloroplasts slows dark-induced senescence in Arabidopsis (2018), BMC Plant Biol., 18, 80 .
[Cao 2014] Cao, X.; Hong, Y.; Zhang, M.; Han, Y.; Wu, M.; Wang, X.; Guo, X.; Li, C.; Lu, K.; Li, H.; Fu, Z.; Lin, J. Cloning, expression and characterization of protein disulfide isomerase of Schistosoma japonicum (2014), Exp. Parasitol., 146, 43-51 .
[Inagaki 2015] Inagaki, K.; Satoh, T.; Yagi-Utsumi, M.; Le Gulluche, A.C.; Anzai, T.; Uekusa, Y.; Kamiya, Y.; Kato, K. Redox-coupled structural changes of the catalytic a' domain of protein disulfide isomerase (2015), FEBS Lett., 589, 2690-2694 .
[Okumura 2015] Okumura, M.; Kadokura, H.; Inaba, K. Structures and functions of protein disulfide isomerase family members involved in proteostasis in the endoplasmic reticulum (2015), Free Radic. Biol. Med., 83, 314-322 .
[Perri 2015] Perri, E.R.; Thomas, C.J.; Parakh, S.; Spencer, D.M.; Atkin, J.D. The unfolded protein response and the role of protein disulfide isomerase in neurodegeneration (2015), Front. Cell Dev. Biol., 3, 80 .
[Ali Khan 2014] Ali Khan, H.; Mutus, B. Protein disulfide isomerase a multifunctional protein with multiple physiological roles (2014), Front. Chem., 2, 70 .
[Watanabe 2014] Watanabe, M.M.; Laurindo, F.R.; Fernandes, D.C. Methods of measuring protein disulfide isomerase activity a critical overview (2014), Front. Chem., 2, 73 .
[Caba 2018] Caba, C.; Khan, H.; Auld, J.; Ushioda, R.; Araki, K.; Nagata, K.; Mutus, B. Conserved residues Lys57 and Lys401 of protein disulfide isomerase maintain an active site conformation for optimal activity Implications for post-translational regulation (2018), Front. Mol. Biosci., 5, 18 .
[Lin 2015] Lin, L.; Gopal, S.; Sharda, A.; Passam, F.; Bowley, S.R.; Stopa, J.; Xue, G.; Yuan, C.; Furie, B.C.; Flaumenhaft, R.; Huang, M.; Furie, B. Quercetin-3-rutinoside inhibits protein disulfide isomerase by binding to its b'x domain (2015), J. Biol. Chem., 290, 23543-23552 .
[Cao 2017] Cao, P.; Wei, N.; Liu, G.; Wang, J.; Xu, Y.; Hu, S. Expression of wheat protein disulfide isomerase in Pichia pastoris and the properties of the recombinant enzyme (2017), Mod. Food Sci. Technol., 33, 77-84 .
[Selles 2017] Selles, B.; Zannini, F.; Couturier, J.; Jacquot, J.P.; Rouhier, N. Atypical protein disulfide isomerases (PDI) Comparison of the molecular and catalytic properties of poplar PDI-A and PDI-M with PDI-L1A (2017), PLoS ONE, 12, e0174753 .
[Yang 2014] Yang, S.; Wang, X.; Cui, L.; Ding, X.; Niu, L.; Yang, F.; Wang, C.; Wang, C.C.; Lou, J. Compact conformations of human protein disulfide isomerase (2014), PLoS ONE, 9, e103472 .
[Kaplan 2015] Kaplan, A.; Gaschler, M.M.; Dunn, D.E.; Colligan, R.; Brown, L.M.; Palmer, A.G.; Lo, D.C.; Stockwell, B.R. Small molecule-induced oxidation of protein disulfide isomerase is neuroprotective (2015), Proc. Natl. Acad. Sci. USA, 112, E2245-E2252 .
[Neves 2017] Neves, R.P.P.; Fernandes, P.A.; Ramos, M.J. Mechanistic insights on the reduction of glutathione disulfide by protein disulfide isomerase (2017), Proc. Natl. Acad. Sci. USA, 114, E4724-E4733 .
[Wang 2017] Wang, L.; Wang, X.; Ren, Z.; Tang, W.; Zou, Q.; Wang, J.; Chen, S.; Zhang, H.; Xu, A. Oxidative folding of conopeptides modified by Conus protein disulfide isomerase (2017), Protein J., 36, 407-416 .
[Roemer 2016] Roemer, R.A.; Wells, S.A.; Emilio Jimenez-Roldan, J.; Bhattacharyya, M.; Vishweshwara, S.; Freedman, R.B. The flexibility and dynamics of protein disulfide isomerase (2016), Proteins, 84, 1776-1785 .
[Yagi-Utsumi 2015] Yagi-Utsumi, M.; Satoh, T.; Kato, K. Structural basis of redox-dependent substrate binding of protein disulfide isomerase (2015), Sci. Rep., 5, 13909 .
[Leader 2015] Leader, A.; Mor-Cohen, R.; Ram, R.; Sheptovitsky, V.; Seligsohn, U.; Rosenberg, N.; Lahav, J. The role of protein disulfide isomerase in the post-ligation phase of beta3 integrin-dependent cell adhesion (2015), Thromb. Res., 136, 1259-1265 .